Automatic matches of the figure's words to Homo sapiens gene names (unchecked): SERPINA3, ACTG1, ACTG2, FHL5, ACOT7, ACTBL2, POTEKP, POTEM, APP, SUCLA2, SGTA, SUGT1, ECD, PPFIBP1, SGTB

Caption: Representative biosynthetic pathway of cucurbitacins in Cucurbitaceae and steroidal glycoalkaloids (SGAs) in Solanaceae. (A) represents the biosynthesis of cucurbitacins through enzymes encoded by the cucurbitacin gene cluster. The first step in cucurbitacin biosynthesis occurs by the enzymatic conversion of 2,3-oxidosqualene to cucurbitadienol mediated by enzyme Bitterness (Bi) belonging to oxidosqualene cyclase family. Cucurbitadienol is converted to cucurbitacin C (CuC) in Cucumis sativus mediated by CYP450s and acyltransferase [C. sativus acyltransferase (CsACT)]. In Cucumis melo, cucurbitadienol is converted to cucurbitacin B (CuB) by CYP450s and C. melo acyl transferase (CmACT). Modification of the backbone in different Cucumis species is attributed to the activity of CYP450s. (B) represents the biosynthesis of SGAs from cholesterol using the enzymes encoded by the SGA gene cluster. α-solanine and α-chaconine are the signature metabolites of potato (Solanum tuberosum). In potato, cholesterol is converted to solanidine by catalytic reactions of GAME8 (glycoalkaloid metabolism), GAME6, GAME11, and GAME12. Further, solanidine is converted to α-solanine and α-chaconine by Sterol alkaloid glycosyl transferases (SGT1, SGT2, SGT3). α-tomatine is produced in Solanum lycopersicum (tomato) through a similar set of genes present in the SGA gene cluster. Tomatidine is formed by the modification of cholesterol mediated by GAME6, GAME8, GAME11, GAME4, GAME12, and GAME25, respectively. Tomatidine is conjugated with four sugar moieties [one moiety each of galactose and xylose and two moieties of glucose] by UDP-glycosyl transferases, GAME1, GAME17, GAME18, and GAME2, respectively. Genes of the plant metabolic cluster encoding enzymatic reactions are indicated in red arrows. Dotted arrows represent a multi-step pathway.
Paper: Plant Metabolic Gene Clusters: Evolution, Organization, and Their Applications in Synthetic Biology. Revuru Bharadwaj, et al. Front Plant Sci. 2021;12:697318. PMC8418127, F3
Pathway figure: Plant Metabolic Gene Clusters: Evolution, Organization, and Their Applications in Synthetic Biology
